EC 3.4.22.29, picornain 2A (SABIO-RK enzyme)
Other names: picornavirus endopeptidase 2A; poliovirus protease 2A; rhinovirus protease 2A; 2A protease; 2A proteinase; protease 2A; proteinase 2Apro; picornaviral 2A proteinase; Y-G proteinase 2A; poliovirus proteinase 2A; poliovirus protease 2Apro; picornaviral 2A proteinase
Class: Hydrolases > Acting on peptide bonds (peptide hydrolases) > Cysteine endopeptidases

Reactions measured:
- H2O + TRPIITTA-p-nitroanilide <-> 4-Nitroaniline + TRPIITTA